A KEGG ortholog group

Pathways
- ABC transporters (map02010)

Functional classification
- KEGG Orthology (KO) > Brite Hierarchies > Protein families: signaling and cellular processes > Transporters
- Transporters > ABC transporters, prokaryotic type > Saccharide, polyol, and lipid transporters > Phospholipid transporter

Name of this ortholog: phospholipid transport system substrate-binding protein
KEGG ortholog K07323
Symbol: mlaC

Genes in model organisms
- Escherichia coli K-12 MG1655: mlaC
- Pseudomonas aeruginosa PAO1: PA4453

Cross-references
- COG: COG2854
- TC: 3.A.1.27.3

References
- Malinverni JC and Silhavy TJ. An ABC transport system that maintains lipid asymmetry in the gram-negative outer membrane. Proc Natl Acad Sci U S A 106:8009-14 (2009) doi:10.1073/pnas.0903229106
- Ekiert DC et al. Architectures of Lipid Transport Systems for the Bacterial Outer Membrane. Cell 169:273-285.e17 (2017) doi:10.1016/j.cell.2017.03.019
